Kcnb1-Kcne1 complex
Organism: Rattus norvegicus
Source: CORUM 5.0

Subunits:
- Kcnb1
- Kcne1